MNXR165104: reaction in the MetaNetX namespace

Reaction: UDP (MNXM1102128) + H(+) (MNXM1) + epiheterodendrin (MNXM819517) = UDP-alpha-D-glucose (MNXM1364019) + (R)-2-hydroxy-3-methybutanenitrile (MNXM819516)
Mass and charge balanced.
Compounds:
- UDP (MNXM1102128; chebi:58223), C9H11N2O12P2, charge -3, SMILES O=C1C=CN([C@@H]2O[C@H](COP(=O)([O-])OP(=O)([O-])[O-])[C@@H](O)[C@H]2O)C(=O)N1
- H(+) (MNXM1; mnx:PROTON), H, charge 1, SMILES [H+]
- epiheterodendrin (MNXM819517; metacycM:CPD-22477), C11H19NO6, charge 0, SMILES CC(C)[C@H](C#N)O[C@@H]1O[C@H](CO)[C@@H](O)[C@H](O)[C@H]1O
- UDP-alpha-D-glucose (MNXM1364019; chebi:58885), C15H22N2O17P2, charge -2, SMILES O=C1C=CN([C@@H]2O[C@H](COP(=O)([O-])OP(=O)([O-])O[C@H]3O[C@H](CO)[C@@H](O)[C@H](O)[C@H]3O)[C@@H](O)[C@H]2O)C(=O)N1
- (R)-2-hydroxy-3-methybutanenitrile (MNXM819516; metacycM:CPD-22476), C5H9NO, charge 0, SMILES CC(C)[C@@H](O)C#N
EC numbers: 2.4.1.M50

The same reaction in each source database:
- MetaCyc RXN-20857: UDP-alpha-D-glucose + (R)-2-hydroxy-3-methybutanenitrile => epiheterodendrin + UDP + H+
